MNXR162471: Bile Acid-CoA:Amino Acid N-Acyltransferase

Reaction: diphosphate + H(+) + AMP + glycolithocholate = glycine + ATP + lithocholate
Mass and charge balanced.
Compounds:
- diphosphate (MNXM11; chebi:33019), HO7P2, charge -3, SMILES [H]OP(=O)([O-])OP(=O)([O-])[O-]
- H(+) (MNXM1; mnx:PROTON), H, charge 1, SMILES [H+]
- AMP (MNXM728294; chebi:456215), C10H12N5O7P, charge -2, SMILES NC1=NC=NC2=C1N=CN2[C@@H]1O[C@H](COP(=O)([O-])[O-])[C@@H](O)[C@H]1O
- glycolithocholate (MNXM736494; chebi:60008), C26H42NO4, charge -1, SMILES C[C@H](CCC(=O)NCC(=O)[O-])[C@H]1CC[C@H]2[C@@H]3CC[C@@H]4C[C@H](O)CC[C@]4(C)[C@H]3CC[C@]12C
- glycine (MNXM29; chebi:57305), C2H5NO2, charge 0, SMILES [NH3+]CC(=O)[O-]
- ATP (MNXM3; chebi:30616), C10H12N5O13P3, charge -4, SMILES NC1=NC=NC2=C1N=CN2[C@@H]1O[C@H](COP(=O)([O-])OP(=O)([O-])OP(=O)([O-])[O-])[C@@H](O)[C@H]1O
- lithocholate (MNXM741060; chebi:29744), C24H39O3, charge -1, SMILES C[C@H](CCC(=O)[O-])[C@H]1CC[C@H]2[C@@H]3CC[C@@H]4C[C@H](O)CC[C@]4(C)[C@H]3CC[C@]12C

The same reaction in each source database:
- BiGG RE2638C (Bile Acid-CoA:Amino Acid N-Acyltransferase): AMP C10H12N5O7P + H+ + Diphosphate + Glycolithocholate = ATP C10H12N5O13P3 + Glycine + Lithocholate
- VMH RE2638C: ATP + Glycine + lithocholate => h + AMP + Diphosphate + glycolithocholate
- VMH RE2638X: Glycine + ATP + lithocholate => h + AMP + Diphosphate + glycolithocholate
